MNXR199015: ATP:D-arabinose 1-phosphotransferase

Reaction: alpha-D-Arabinopyranose 1-phosphate (MNXM1556125) + ADP (MNXM40333) = H(+) (MNXM1) + ATP (MNXM3) + D-arabinose (MNXM544)
Mass and charge balanced.
Compounds:
- alpha-D-Arabinopyranose 1-phosphate (MNXM1556125; keggC:C16183), C5H11O8P, charge 0, SMILES O=P(O)(O)O[C@H]1OC[C@@H](O)[C@@H](O)[C@@H]1O
- ADP (MNXM40333; chebi:456216), C10H12N5O10P2, charge -3, SMILES NC1=NC=NC2=C1N=CN2[C@@H]1O[C@H](COP(=O)([O-])OP(=O)([O-])[O-])[C@@H](O)[C@H]1O
- H(+) (MNXM1; mnx:PROTON), H, charge 1, SMILES [H+]
- ATP (MNXM3; chebi:30616), C10H12N5O13P3, charge -4, SMILES NC1=NC=NC2=C1N=CN2[C@@H]1O[C@H](COP(=O)([O-])OP(=O)([O-])OP(=O)([O-])[O-])[C@@H](O)[C@H]1O
- D-arabinose (MNXM544; chebi:46994), C5H10O5, charge 0, SMILES OC1OC[C@@H](O)[C@@H](O)[C@@H]1O
EC numbers: 2.7.1.-

The same reaction in each source database:
- KEGG R12824 (ATP:D-arabinose 1-phosphotransferase): ATP + D-Arabinose <=> ADP + alpha-D-Arabinopyranose 1-phosphate
